IL-22R downstream signal transduction pathways
Interleukin-22 and connective tissue diseases: emerging role in pathogenesis and therapy. Xiuyun Xuan, et al. Cell Biosci. 2021;11:2. PMC7788945, F1

IL-22R downstream signal transduction pathways. IL-22 binds to IL-22R1, then IL-10R2 binds to the IL22-IL22R1 complex, which activates a cascade of downstream signal transduction pathways. IL-22 stimulation activates JAK1 and TYK2, such as the MAPK pathways (i.e., ERK1/2, MEK1/2, JNK, and p38 kinase depending on the cell type), STAT1, STAT3, and STAT5. Among them, STAT3 is the main activated pathway. The above signalling pathways are phosphorylated depending on the IL-22 stimulation. Several mediators are produced after STAT3 phosphorylation, including inflammatory factors, tissue repair molecules, chemokines and antimicrobial peptides, which are involved in many diverse processes in innate immunity and adaptive immunity at barrier surfaces (i.e., skin, intestine and lung). Thus, IL-22 can regulate the process of inflammation, tissue repair, chemotaxis and antimicrobial peptides production depending on the mediators generated and the tissues where it is expressed

Automatic matches of the figure's words to Homo sapiens gene names (unchecked): JAK1, TYK2, STAT3, STAT1
